A KEGG ortholog group

[Pathways]
* Cytokine-cytokine receptor interaction (map04060)
* FoxO signaling pathway (map04068)
* PI3K-Akt signaling pathway (map04151)
* JAK-STAT signaling pathway (map04630)
* Hematopoietic cell lineage (map04640)
* Pathways in cancer (map05200)
* Primary immunodeficiency (map05340)

[Diseases]
* T-B+Severe combined immunodeficiency (H00091)

[Functional classification]
* KEGG Orthology (KO) > Brite Hierarchies > Protein families: signaling and cellular processes > Cytokine receptors
* KEGG Orthology (KO) > Brite Hierarchies > Protein families: signaling and cellular processes > CD molecules
* Cytokine receptors > Interleukin receptor families > IL2 receptor family
* CD molecules > Proteins

Name of this ortholog: interleukin 7 receptor
KEGG ortholog K05072
Symbol: IL7R, CD127

[Genes in model organisms]
* Homo sapiens (human): IL7R
* Mus musculus (house mouse): Il7r
* Rattus norvegicus (rat): Il7r
* Danio rerio (zebrafish): il7r

[Cross-references]
* GO: 0004917

[References]
* Goodwin RG et al. Cloning of the human and murine interleukin-7 receptors: demonstration of a soluble form and homology to a new receptor superfamily. Cell 60:941-51 (1990) PMID:2317865
* Noguchi M et al. Interleukin-2 receptor gamma chain: a functional component of the interleukin-7 receptor. Science 262:1877-80 (1993) PMID:8266077
